# NACA (nascent polypeptide associated complex subunit alpha)

Organism: Homo sapiens
Source: CollecTRI2
Regulator class: transcription cofactor
Content: signed links from curated resources and from text mining of abstracts (ExTRI2); counts in brackets are statements of an increase or a decrease

Activated targets (9):
- MB (myoglobin): ExTRI2 (2 up, 0 down); PMID 8698236, 37443729
- USP53 (ubiquitin specific peptidase 53): ExTRI2; PMID 33875709
- MYOG (myogenin): ExTRI2 (2 up, 1 down); PMID 34490239, 25209525
- GYPA (glycophorin A (MNS blood group)): ExTRI2; PMID 15784678
- PTH1R (parathyroid hormone 1 receptor): ExTRI2; PMID 35055125
- MMP9 (matrix metallopeptidase 9): ExTRI2 (2 up, 0 down); PMID 30948508
- IRX4 (iroquois homeobox 4): ExTRI2; PMID 21071677
- BGLAP (bone gamma-carboxyglutamate protein): ExTRI2; PMID 32877713, 30948508
- LRP6 (LDL receptor related protein 6): ExTRI2 (3 up, 0 down); PMID 35055125, 29413898

Repressed targets (4):
- CAPN3 (calpain 3): ExTRI2; PMID 23662692
- JUN (Jun proto-oncogene, AP-1 transcription factor subunit): ExTRI2 (1 up, 1 down); PMID 30948508
- CAPN1 (calpain 1): ExTRI2; PMID 23662692
- NFIL3 (nuclear factor, interleukin 3 regulated): ExTRI2 (2 up, 1 down); PMID 32877713
